Organisms with evidence: Arabidopsis thaliana
Source: PlantCyc 17.0

Reaction steps:
1. H2O + L-arginine <=> urea + L-ornithine (EC 3.5.3.1)
   enzyme: arginase [Arabidopsis thaliana], encoded by ARGAH2 (AT4G08870); located in chloroplast; evidence: PMID 28716421. Note: Arabidopsis genome has two copies of arginase, ARGAH1 and ARGAH2. Co-transformation of ARGAH1 or ARGAH2 with the Arabidopsis arginine decarboxylase ACD2 was able to complement a yeast putrescine mutant. Further more, agmatinase activity at low substrate concentration was detected in ARGAH2 in an in vitro enzyme assay. Both ARGAH2 and ACD2 were shown to locate in the chloroplast. The two genes were co-expressed under stress conditions such as drought, oxidative stress, wounding, and methyl jasmonate treatments.
   enzyme: arginase [Solanum lycopersicum], encoded by ARG1; evidence: PMID 15322128. Note: A cDNA clone was isolated from wound induced or jasmonic acid treated Solanum lycopersicum plants. The cDNA was recombinantly expressed in the mutant plant, purified and functionally characterized. The enzyme catalyzes the conversion of L-arginine to L-ornithine and is inhibited by NG-hydroxy-L-arginine. The gene named LeARG shares higher identity with agmatinase than with arginase of vertebrates and other organisms. LeARG is expressed in all the tissues of the plant and it may be involved in L-arginine homeostasis.
   enzyme: arginase [Solanum lycopersicum], encoded by ARG2; evidence: PMID 15322128. Note: A cDNA clone was isolated from wound induced and jasmonic acid treated Solanum lycopersicum plants. The cDNA encodes an arginase, that is strongly elicited by the MeJA. The enzyme catalyzes the conversion of L-arginine to L-ornithine. They are produced in high levels in reproductive tissues and during immature fruit development. The arginase activity is important for the induction of polyamines that promote fruit development.
   enzyme: arginase [Arabidopsis thaliana], encoded by ARGAH1 (AT4G08900); evidence: PMID 7770544. Note: A Arabidopsis thaliana cDNA clone was recovered by complementation of an arginase deficient yeast mutant. The isolates of the complemented mutant produced urea in the presence of L-arginine, indicating that the ariginase was present. This enzyme catalyzes the conversion of arginine to ornithine and it occurs as a single copy in the Arabidopsis thaliana genome.
2. L-ornithine + 2-oxoglutarate <=> L-glutamate + L-glutamate 5-semialdehyde (EC 2.6.1.13)
   no enzyme is linked to this step in the database
3. L-glutamate 5-semialdehyde <=> H+ + H2O + (S)-1-pyrroline-5-carboxylate (spontaneous)
4. (S)-1-pyrroline-5-carboxylate + NAD(P)H + 2 H+ => L-proline + NAD(P)+ (EC 1.5.1.2)
   enzyme: pyrroline-5-carboxylate reductase [Arabidopsis thaliana], encoded by P5C1 (AT5G14800); evidence: PMID 8022935. Note: The Arabidopsis P5C1 gene was expressed in an E. coli Pro auxotroph, ATCC No. 33475, that lacks a functional P5C reductase. It was shown to complement this strain and therefore encodes a functional pyrroline-5-carboxylate (P5C) reductase.
   enzyme: pyrroline-5-carboxylate reductase [Hordeum vulgare], gene not recorded; evidence: PMID 8022935. Note: The native barley protein is a homopolymer composed of 12 to 16 subunits depends on the buffer environment used in assay. The expression of the Arabidopsis P5CR homolog in E.coli was shown to complement the ProC (P5CR) mutant.

Genes (5): ARGAH2, ARG1, ARG2, ARGAH1, P5C1

This is the pathway L-arginine degradation VI (arginase 2 pathway)

Identifier: ARG-PRO-PWY
Pathway class: L-arginine Degradation
References: PMID 10787060, 9576796, 8022935

Summary:
In AraCyc: The existence of this pathway in Arabidopsis is supported by literature evidence. Arabidopsis enzymes were found for each step of this pathway, suggesting its existence in this organism. However the pathway as it is presented remains to be confirmed. The computational assignment of enzymes and genes to the pathway remains to be validated. In the meantime, more information on curated enzymes from other species can be obtained by clicking on the pathway unification link to MetaCyc (see below).
